Propanoate degradation in Trichoderma atroviride (strain ATCC 20476 / IMI 206040) (Hypocrea atroviridis)

Class: Organic acid metabolism

Member: 2-methylisocitrate lyase, mitochondrial, gene mcl, UniProt G9NNY7, EC 4.1.3.30
  (2S,3R)-3-hydroxybutane-1,2,3-tricarboxylate = pyruvate + succinate [RHEA:16809]
  Cofactors: Mg(2+)
  Location: Mitochondrion matrix
  Function: Component of the methylcitrate cycle that catalyzes the formation of pyruvate and succinate from 2-methylisocitrate during the metabolism of endogenous propionyl-CoA (By similarity). Plays an important role for growth and development, but also in antagonism, root colonization and induction of defense responses in plants (PubMed:24100269).
  Evidence for the pathway: by similarity
